Jdp2 (Jun dimerization protein 2)
Mus musculus, PhosphoSitePlus regulatory sites

Protein type: Nuclear receptor co-regulator; Transcription, coactivator/corepressor
UniProt: P97875

Modified sites with a known effect (1):
- T148 phosphorylation: VRTDSVRtPESEGNP | function: protein degradation | PMID 21463260
